Pathway: Autophagy
Organism: Homo sapiens
SIGNOR pathway: SIGNOR-Autophagy

Autophagy is an homeostatic catabolic process by which cells digest their own components in response to internal or external cues, such as nutrient deprivation or infection.

Causal relations, from stimulus to outcome:
ATG14 (Beclin 1-associated autophagy-related key regulator) is a component of Vps34 Complex I (complex).
  Evidence (PMID 30397185; in vitro): PtdIns3P recruits specific recognition modules that are common in protein-sorting pathways, such as autophagy and endocytic sorting. It is best characterized in two heterotetramers, complexes I and II. Complex I is composed of VPS34, VPS15, Beclin 1, and autophagy-related gene (ATG)14L, whereas complex II replaces ATG14L with UVRAG.  Complexes I and II are critical for early events in autophagy and endocytic sorting, respectively.

UVRAG (UV radiation resistance-associated gene protein) is a component of Vps34 Complex II (complex).
  Evidence (PMID 30397185; in vitro): PtdIns3P recruits specific recognition modules that are common in protein-sorting pathways, such as autophagy and endocytic sorting. It is best characterized in two heterotetramers, complexes I and II. Complex I is composed of VPS34, VPS15, Beclin 1, and autophagy-related gene (ATG)14L, whereas complex II replaces ATG14L with UVRAG.  Complexes I and II are critical for early events in autophagy and endocytic sorting, respectively.

BECN1 (Beclin-1) is a component of Vps34 Complex II (complex).
  Evidence (PMID 30397185; in vitro): PtdIns3P recruits specific recognition modules that are common in protein-sorting pathways, such as autophagy and endocytic sorting. It is best characterized in two heterotetramers, complexes I and II. Complex I is composed of VPS34, VPS15, Beclin 1, and autophagy-related gene (ATG)14L, whereas complex II replaces ATG14L with UVRAG.  Complexes I and II are critical for early events in autophagy and endocytic sorting, respectively.

BECN1 is a component of Vps34 Complex I (complex).
  Evidence (PMID 30397185; in vitro): PtdIns3P recruits specific recognition modules that are common in protein-sorting pathways, such as autophagy and endocytic sorting. It is best characterized in two heterotetramers, complexes I and II. Complex I is composed of VPS34, VPS15, Beclin 1, and autophagy-related gene (ATG)14L, whereas complex II replaces ATG14L with UVRAG.  Complexes I and II are critical for early events in autophagy and endocytic sorting, respectively.

PIK3C3 (Phosphatidylinositol 3-kinase catalytic subunit type 3) is a component of Vps34 Complex I (complex).
  Evidence (PMID 30397185; in vitro): PtdIns3P recruits specific recognition modules that are common in protein-sorting pathways, such as autophagy and endocytic sorting. It is best characterized in two heterotetramers, complexes I and II. Complex I is composed of VPS34, VPS15, Beclin 1, and autophagy-related gene (ATG)14L, whereas complex II replaces ATG14L with UVRAG.  Complexes I and II are critical for early events in autophagy and endocytic sorting, respectively.

PIK3C3 is a component of Vps34 Complex II (complex).
  Evidence (PMID 30397185; in vitro): PtdIns3P recruits specific recognition modules that are common in protein-sorting pathways, such as autophagy and endocytic sorting. It is best characterized in two heterotetramers, complexes I and II. Complex I is composed of VPS34, VPS15, Beclin 1, and autophagy-related gene (ATG)14L, whereas complex II replaces ATG14L with UVRAG.  Complexes I and II are critical for early events in autophagy and endocytic sorting, respectively.

GFs (stimulus) [extracellular] up-regulates mTORC1 (complex) (indirect).
  Evidence (PMID 23863153; Homo sapiens): Growth factors and nutrients regulate the mTORC1 [mammalian (or mechanistic) target of rapamycin complex 1] by different mechanisms. The players that link growth factors and mTORC1 activation have been known for several years and mouse models have validated its relevance for human physiology and disease.

Starvation (stimulus) [extracellular] up-regulates AMPK (complex) (indirect).
  Evidence (PMID 20810907; Homo sapiens, myotube): L6 myotubes were incubated in serum-containing or serum-free medium for 3 h. Levels of phosphorylated AMPK, Akt, and ATM were greater in serum-starved cells than in control cells.
  Evidence (PMID 23000343; Homo sapiens): Starvation-induced autophagy is regulated by mitochondrial reactive oxygen species leading to AMPK activationSTARV

GABARAPL1 (Gamma-aminobutyric acid receptor-associated protein-like 1) [receptor] up-regulates the activity of SQSTM1 by binding.
  Evidence (PMID 17580304; Homo sapiens, HeLa cell): P62 binds both to lc3a and -b and the related gabarap family proteins/this interaction is necessary for autophagic degradation of p62-positive cytoplasmic inclusion bodies containing ubiquitinated proteins. We also demonstrate that alis are indistinguisha

ATG7 (Ubiquitin-like modifier-activating enzyme ATG7) up-regulates the activity of GABARAPL2 [receptor] by binding.
  Evidence (PMID 16303767; in vitro): Three human atg8 (hatg8) homologs, lc3, gabarap, and gate-16, have been characterized as modifiers in reactions mediated by hatg7 (an e1-like enzyme) and hatg3 (an e2-like enzyme).

ATG7 up-regulates the activity of MAP1LC3C by binding.
  Evidence (PMID 22170151; Mus musculus): Lc3-i is activated by the same atg7 involved in atg12 conjugation, transferred to atg3, a second e2-like enzyme, and finally conjugated to pe

ATG14 up-regulates the activity of PIK3C3 by binding.
  Evidence (PMID 19270693; Mus musculus, NIH-3T3 cell): Characterization of the new proteins revealed that atg14l enhances vps34 lipid kinase activity and upregulates autophagy,

ATG10 (Ubiquitin-like-conjugating enzyme ATG10) up-regulates ATG12/5/16L1 (complex) by binding.
  Evidence (PMID 18704115; Homo sapiens): Analogous to ubiquitination, atg12 is conjugated to atg5 by atg7--an e1-like protein--and atg10--an e2-like protein.

ATG10 up-regulates ATG12 by binding.
  Evidence (PMID 18704115; Homo sapiens): Analogous to ubiquitination, atg12 is conjugated to atg5 by atg7--an e1-like protein--and atg10--an e2-like protein.

UVRAG up-regulates the activity of BECN1 by binding.
  Evidence (PMID 21311563; Homo sapiens): Beclin 1, the mammalian orthologue of yeast Atg6, has a central role in autophagy, a process of programmed cell survival, which is increased during periods of cell stress and extinguished during the cell cycle. It interacts with several cofactors (Atg14L, UVRAG, Bif-1, Rubicon, Ambra1, HMGB1, nPIST, VMP1, SLAM, IP(3)R, PINK and survivin) to regulate the lipid kinase Vps-34 protein and promote formation of Beclin 1-Vps34-Vps15 core complexes
  Evidence (PMID 17106237; Homo sapiens, HeLa cell): UVRAG interacts with Beclin 1, leading to activation of autophagy and thereof inhibition of tumorigenesis.

UVRAG up-regulates the activity of PIK3C3 by binding.
  Evidence (PMID 18843052; Homo sapiens): Although both human atg14 and uvrag interact with beclin 1 and vps34.

ATG4B (Cysteine protease ATG4B) up-regulates the activity of MAP1LC3C by cleavage.
  Evidence (PMID 15187094; Homo sapiens, HEK-293 cell, HeLa cell): Human atg4 homologues cleave the carboxyl termini of the three human atg8 homologues, microtubule-associated protein light chain 3 (lc3), gabarap, and gate-16.

ATG4B up-regulates the activity of GABARAP [receptor] by cleavage.
  Evidence (PMID 16303767; in vitro): In vivo and in vitro biochemical analyses have shown that human atg4b is an authentic cysteine protease essential for cleavage of the c terminus of each atg8 homolog to expose the c-terminal gly

ATG4B up-regulates the activity of GABARAPL2 [receptor] by cleavage.
  Evidence (PMID 16303767; in vitro): In mammals, at least three atg8 homologs, lc3, gabarap, and gate-16, have been identified (fig. 1a), all of which have structural ubiquitin folds (1416). In vivo and in vitro biochemical analyses have shown that human atg4b is an authentic cysteine protease essential for cleavage of the c terminus of each atg8 homolog to expose the c-terminal gly

GABARAP (Gamma-aminobutyric acid receptor-associated protein) [receptor] up-regulates the activity of mTORC1 (complex) by binding.
  Evidence (PMID 11146101; Homo sapiens): N-terminal proline/serine rich (ps) domain of ulk1 (amino acid 287-416) is required for ulk1-gate-16 and ulk1-gabarap protein interactions

GABARAPL2 (Gamma-aminobutyric acid receptor-associated protein-like 2) [receptor] up-regulates the activity of SQSTM1 by binding.
  Evidence (PMID 17580304; Homo sapiens, HeLa cell): P62 binds both to lc3a and -b and the related gabarap family proteins/this interaction is necessary for autophagic degradation of p62-positive cytoplasmic inclusion bodies containing ubiquitinated proteins. We also demonstrate that alis are indistinguisha

ATG12 (Ubiquitin-like protein ATG12) up-regulates Autophagosome_formation (phenotype) (indirect).
  Evidence (PMID 23321721; Saccharomyces cerevisiae): Dissecting the role of the Atg12-Atg5-Atg16 complex during autophagosome formation

SQSTM1 (Sequestosome-1) destabilizes SOD1 by binding.
  Evidence (PMID 19765191; Mus musculus, MEF cell; P00441:p.Ala5Val (mutation causing interaction)): This study provides a novel molecular mechanism by which mutant SOD1 can be recognized by p62 in an ubiquitin-independent fashion and targeted for the autophagy-lysosome degradation pathway.

BECN1 up-regulates Autophagosome_formation (phenotype) (indirect).
  Evidence (PMID 20921139; Homo sapiens, fibroma cell): Autophagy initiation signaling requires both the ULK1 kinase and the BECLIN 1–VPS34 core complex to generate autophagosomes, double-membraned vesicles that transfer cellular contents to lysosomes.

PIK3C3 up-regulates the activity of BECN1 by binding.
  Evidence (PMID 19270693; Mus musculus): The beclin 1-vps34 interaction regulates autophagy.

MAP1LC3C (Microtubule-associated protein 1 light chain 3 gamma) up-regulates Autophagosome_formation (phenotype) (indirect).
  Evidence (PMID 20921139; Homo sapiens, fibroma cell): We assessed both conversion of LC3-I to its cleaved and lipidated form LC3-II and its translocation to autophagic structures, two steps in autophagosome formation

MAP1LC3C up-regulates the activity of ATG3 by binding.
  Evidence (PMID 22170151; Mus musculus, MEF cell): Lc3-i is activated by the same atg7 involved in atg12 conjugation, transferred to atg3, a second e2-like enzyme, and finally conjugated to pe

ATG12/5/16L1 (complex: ATG12, ATG16L1, ATG5) up-regulates Autophagosome_formation (phenotype) (indirect).
  Evidence (PMID 23321721; in vitro): Dissecting the role of the Atg12-Atg5-Atg16 complex during autophagosome formation

AMPK (complex: PRKAB2, PRKAG1, PRKAA2, PRKAA1, PRKAG3, PRKAG2, PRKAB1) down-regulates the activity of mTORC1 (complex) by phosphorylation.
  Evidence (PMID 23863160; Homo sapiens): AMPK inhibits mTORC1 through two means: first, through phosphorylation of TSC2 to activate its GAP (GTPase-activating protein) activity that converts Rheb into an inactive GDP-bound state, thus switching off mitogenic stimulation of mTORC1 [31], and, secondly, through phosphorylation of raptor at Ser722 and Ser792, which leads to 14-3-3 protein binding and mTORC1 inhibition
  Evidence (PMID 20083114; Homo sapiens): A recent study revealed that ampk can inhibit mtorc1 independently of tsc2 by phosphorylating raptor at ser863.
  Evidence (PMID 18439900; Homo sapiens, HEK-293 cell): The phosphorylation of raptor by ampk is required for the inhibition of mtorc1 and cell-cycle arrest induced by energy stress.
  Evidence (PMID 21460634; Mus musculus, MEF cell): AMP-activated protein kinase (AMPK), which is activated by LKB1/Strad/Mo25 upon high AMP levels, stimulates autophagy by inhibiting mTORC1.

AMPK (complex) up-regulates the activity of ULK1/Atg13/Fip200 (complex) by phosphorylation.
  Evidence (PMID 23863160; Homo sapiens): Under energy deprivation, AMPK positively regulates ULK1 to induce autophagy, with various studies revealing that AMPK binds to and phosphorylates ULK1

Vps34 Complex II (complex: BECN1, PIK3C3, PIK3R4, UVRAG) up-regulates Autophagosome_formation (phenotype) (indirect).
  Evidence (PMID 30397185): PtdIns3P recruits specific recognition modules that are common in protein-sorting pathways, such as autophagy and endocytic sorting. It is best characterized in two heterotetramers, complexes I and II. Complex I is composed of VPS34, VPS15, Beclin 1, and autophagy-related gene (ATG)14L, whereas complex II replaces ATG14L with UVRAG.  Complexes I and II are critical for early events in autophagy and endocytic sorting, respectively.

Vps34 Complex II (complex) up-regulates Autophagy (phenotype) (indirect).
  Evidence (PMID 30397185): PtdIns3P recruits specific recognition modules that are common in protein-sorting pathways, such as autophagy and endocytic sorting. It is best characterized in two heterotetramers, complexes I and II. Complex I is composed of VPS34, VPS15, Beclin 1, and autophagy-related gene (ATG)14L, whereas complex II replaces ATG14L with UVRAG.  Complexes I and II are critical for early events in autophagy and endocytic sorting, respectively.

Vps34 Complex I (complex: BECN1, ATG14, PIK3C3, PIK3R4) up-regulates Autophagosome_formation (phenotype) (indirect).
  Evidence (PMID 30397185): PtdIns3P recruits specific recognition modules that are common in protein-sorting pathways, such as autophagy and endocytic sorting. It is best characterized in two heterotetramers, complexes I and II. Complex I is composed of VPS34, VPS15, Beclin 1, and autophagy-related gene (ATG)14L, whereas complex II replaces ATG14L with UVRAG.  Complexes I and II are critical for early events in autophagy and endocytic sorting, respectively.

Vps34 Complex I (complex) up-regulates Autophagy (phenotype) (indirect).
  Evidence (PMID 30397185): PtdIns3P recruits specific recognition modules that are common in protein-sorting pathways, such as autophagy and endocytic sorting. It is best characterized in two heterotetramers, complexes I and II. Complex I is composed of VPS34, VPS15, Beclin 1, and autophagy-related gene (ATG)14L, whereas complex II replaces ATG14L with UVRAG.  Complexes I and II are critical for early events in autophagy and endocytic sorting, respectively.

mTORC1 (complex: MTOR, RPTOR, DEPTOR, AKT1S1, MLST8) down-regulates the activity of ULK1/Atg13/Fip200 (complex) by phosphorylation.
  Evidence (PMID 23863160; Homo sapiens): Several studies published simultaneously illustrated that the equivalent mammalian ULK1Atg13FIP200 complex was also negatively regulated by mTORC1 in an analogous manner [17,18,24]. In mammalian cells, amino acid starvation or rapamycin treatment causes dephosphorylation of both Atg13 and ULK1, indicating that an mTORC1 input regulates the ULK1Atg13FIP200 complex mTORC1 modulates the kinase activity of ULK1 directly, with rapamycin treatment of cells leading to enhanced ULK1 kinase activity, whereas Rheb overexpression causes a decrease in ULK1 kinase activity

SOD1 (Superoxide dismutase [Cu-Zn]) up-regulates the activity of BCL2 by binding.
  Evidence (PMID 15233914; Homo sapiens, spinal cord; P00441:p.Gly94Ala (mutation disrupting interaction)): Familial amyotrophic lateral sclerosis (ALS)-linked mutations in the copper-zinc superoxide dismutase (SOD1) gene cause motor neuron death in about 3% of ALS cases. While the wild-type (wt) protein is anti-apoptotic, mutant SOD1 promotes apoptosis. We now demonstrate that both wt and mutant SOD1 bind the anti-apoptotic protein Bcl-2, providing evidence of a direct link between SOD1 and an apoptotic pathway. This interaction is evident in vitro and in vivo in mouse and human spinal cord. These findings provide new insights into the anti-apoptotic function of SOD1 and suggest that entrapment of Bcl-2 by large SOD1 aggregates may deplete motor neurons of this anti-apoptotic protein.

ATG3 (Ubiquitin-like-conjugating enzyme ATG3) up-regulates the activity of GABARAP [receptor] by binding.
  Evidence (PMID 16303767; in vitro): Three human atg8 (hatg8) homologs, lc3, gabarap, and gate-16, have been characterized as modifiers in reactions mediated by hatg7 (an e1-like enzyme) and hatg3 (an e2-like enzyme)

ATG3 up-regulates the activity of GABARAPL2 [receptor] by binding.
  Evidence (PMID 16303767; in vitro): Three human atg8 (hatg8) homologs, lc3, gabarap, and gate-16, have been characterized as modifiers in reactions mediated by hatg7 (an e1-like enzyme) and hatg3 (an e2-like enzyme)

ULK1/Atg13/Fip200 (complex: ATG13, ULK1, RB1CC1) up-regulates Autophagy (phenotype) (indirect).
  Evidence (PMID 23863160; Homo sapiens): In mammals, two protein complexes, namely the ULK1/Atg13/FIP200 (200kDa focal adhesion kinase family-interacting protein) complex and the Beclin/Vps34 complex, function jointly to produce the phagophore membrane, the initial phase of autophagosome formation.

ULK1/Atg13/Fip200 (complex) up-regulates the activity of AMBRA1 by phosphorylation.
  Evidence (PMID 20921139; Mus musculus): When autophagy is induced, ulk1 phosphorylates ambra1, releasing the autophagy core complex from dynein. Its subsequent relocalization to the endoplasmic reticulum enables autophagosome nucleation. Ambra1-dlc1 dissociates from the dynein complex upon ulk1-dependent ambra1 phosphorylation.

BCL2 (Apoptosis regulator Bcl-2) down-regulates BECN1 by binding.
  Evidence (PMID 17446862; Homo sapiens): In mammalian cells, the antiapoptotic protein, bcl-2, binds to beclin 1 during nonstarvation conditions and inhibits its autophagy function.

AMBRA1 (Activating molecule in BECN1-regulated autophagy protein 1) up-regulates the activity of BECN1 by binding.
  Evidence (PMID 17589504; Homo sapiens): Here we show that Ambra1 (activating molecule in Beclin1-regulated autophagy), a large, previously unknown protein bearing a WD40 domain at its amino terminus, regulates autophagy and has a crucial role in embryogenesis. We found that Ambra1 is a positive regulator of the Becn1-dependent programme of autophagy
  Evidence (PMID 20921139; Homo sapiens, fibrosarcoma cell): we show that the BECLIN 1-VPS34 complex is tethered to the cytoskeleton through an interaction between the BECLIN 1-interacting protein AMBRA1 and dynein light chains 1/2.

Genes: AKT1S1, AMBRA1, ATG10, ATG12, ATG13, ATG14, ATG16L1, ATG3, ATG4B, ATG5, ATG7, BCL2, BECN1, DEPTOR, GABARAP, GABARAPL1, GABARAPL2, MAP1LC3C, MLST8, MTOR, PIK3C3, PIK3R4, PRKAA1, PRKAA2, PRKAB1, PRKAB2, PRKAG1, PRKAG2, PRKAG3, RB1CC1, RPTOR, SOD1, SQSTM1, ULK1, UVRAG